Regulated entity: LCP2
Type: protein
Organism: Homo sapiens
Identifier: Q13094
Protein name: Lymphocyte cytosolic protein 2

Curated causal relations that act on it:
- MAP4K1 (Mitogen-activated protein kinase kinase kinase kinase 1) up-regulates LCP2 by phosphorylation at Ser376 (SSFPQSAsLPPYFSQ).
  Evidence (PMID 17353368; Homo sapiens, T-lymphocyte): The serine/threonine kinase hpk-1 phosphorylates serine 376 of slp-76 and induces the interaction with 14-3-3 proteins
- TXK (Tyrosine-protein kinase TXK) up-regulates LCP2 by phosphorylation at Tyr113 (SSFEEDDyESPNDDQ), Tyr145 (PVEDDADyEPPPSND).
  Evidence (PMID 8892604; Homo sapiens, T-lymphocyte): Resting lymphocyte kinase (rlk/txk) targets lymphoid adaptor slp-76 in the cooperative activation of interleukin-2 transcription in t-cells. In this study, we report that rlk phosphorylates slp-76 at its n-terminal yesp/yepp sites. A third tyrosine within the amino-terminal region (y145) appears to be the most important for optimal slp-76 function
  Evidence (PMID 10660534; Homo sapiens, T-lymphocyte): Resting lymphocyte kinase (rlk/txk) targets lymphoid adaptor slp-76 in the cooperative activation of interleukin-2 transcription in t-cells. In this study, we report that rlk phosphorylates slp-76 at its n-terminal yesp/yepp sites. A third tyrosine within the amino-terminal region (y145) appears to be the most important for optimal slp-76 function
- TXK (Tyrosine-protein kinase TXK) up-regulates the activity of LCP2 by phosphorylation at Tyr128 (DGEDDGDyESPNEEE).
  Evidence (PMID 10660534; Homo sapiens): Rlk phosphorylated the N-terminal region of SLP-76, a region that has been previously shown to serve as a target for ZAP-70. Loss of N-terminal YESP/YEPP sites of SLP-76 or the Rlk kinase activity attenuated cooperativity between Rlk and SLP-76
- ZAP70 (Tyrosine-protein kinase ZAP-70) up-regulates LCP2 by phosphorylation at Tyr113 (SSFEEDDyESPNDDQ), Tyr145 (PVEDDADyEPPPSND), Tyr128 (DGEDDGDyESPNEEE), Tyr423 (NSLNEEWyVSYITRP), Tyr426 (NEEWYVSyITRPEAE).
  Evidence (PMID 9047237; Homo sapiens): Zap-70 phosphorylates slp-76 at specific sites that allow vav sh2 domain bindingwe also show by in vitro and in vivo analysis that two slp-76 pyesp motifs (y113 and y128) mediate binding, the first being more efficient.
  Evidence (PMID 8702662; Homo sapiens, T-lymphocyte): A fourth peptide derived from slp-76 encompassing tyr residues 423 and 426 was also phosphorylated by zap-70 but with a 10-15-fold lesser efficiency compared to tyr-113, _128, and _145. Phosphorylation of slp-76 by the zap-70 protein-tyrosine kinase is required for t-cell receptor function
- ZAP70 (Tyrosine-protein kinase ZAP-70) up-regulates the activity of LCP2 by phosphorylation at Tyr113 (SSFEEDDyESPNDDQ), Tyr145 (PVEDDADyEPPPSND), Tyr128 (DGEDDGDyESPNEEE).
  Evidence (PMID 12817019; Homo sapiens, T-lymphocyte): Phosphorylation of slp-76 is required for prolonged erk activation in response to sdf-1_ cr signal transduction results in slp-76 tyrosine phosphorylation at the amino-terminal tyrosines 113, 128, and 145 via a mechanism requiring the zap-70 tyrosine kinase.
- FYN (Tyrosine-protein kinase Fyn) down-regulates LCP2 by phosphorylation.
  Evidence (PMID 9047237; Homo sapiens): P59fyn_phosphorylated slp-76 at intermediate levels but, significantly, this phosphorylation failed to induce vav?SLP-76 complex formation
- MAP4K1 (Mitogen-activated protein kinase kinase kinase kinase 1) down-regulates the activity of LCP2 by phosphorylation at Ser376 (PRKQLSESSDDDYDD).
  Evidence (PMID 17353368; Homo sapiens, JURKAT cell): The serine/threonine kinase HPK-1 phosphorylates serine 376 of SLP-76 and induces the interaction with 14-3-3 proteins
- LCK (Tyrosine-protein kinase Lck) acts, with unknown effect, on LCP2 by phosphorylation at Tyr423 (NSLNEEWyVSYITRP), Tyr426 (NEEWYVSyITRPEAE).
  Evidence (PMID 8702662; in vitro): Ability of p56lck to phosphorylate Tyr-423/426 within SLP-76 in vitro